Reaction: indol-3-ylmethylisothiocyanate-glutathione (MNXM11862) = glutathione (MNXM490899) + indolylmethylisothiocyanate (MNXM7445)
Mass and charge balanced.
Compounds:
- indol-3-ylmethylisothiocyanate-glutathione (MNXM11862; metacycM:CPDQT-434), C20H24N5O6S2, charge -1, SMILES [NH3+][C@@H](CCC(=O)N[C@@H](CSC(=S)NCC1=CNC2=C1C=CC=C2)C(=O)NCC(=O)[O-])C(=O)[O-]
- glutathione (MNXM490899; chebi:57925), C10H16N3O6S, charge -1, SMILES [NH3+][C@@H](CCC(=O)N[C@@H](CS)C(=O)NCC(=O)[O-])C(=O)[O-]
- indolylmethylisothiocyanate (MNXM7445; metacycM:CPDQT-429), C10H8N2S, charge 0, SMILES S=C=NCC1=CNC2=C1C=CC=C2

The same reaction in each source database:
- MetaCyc: indolylmethylisothiocyanate + glutathione => indol-3-ylmethylisothiocyanate-glutathione
- ModelSEED: GSH + indol-3-ylmethylisothiocyanate = indol-3-ylmethylisothiocyanate-glutathione

Names: RXNQT-4363.c; glutathione transferase
EC numbers: 2.5.1.18 (glutathione transferase)
Source identifiers: MetaCyc RXNQT-4363, ModelSEED rxn27087
MetaNetX MNXR123871
